Automatic matches of the figure's words to Homo sapiens gene names (unchecked): NOD2, NLRP3, CD4, CCR5, ULK1, ATG7, ATG16L1, SNAR-E

Caption: Autophagy may be related to the immune response in individuals living with HIV through its interaction with essential proteins in the pyroptotic pathway. In immunological responders (IR), autophagy acts by degrading PAMPs and DAMPs, reducing the release of the inflammatory cytokines IL-1β and IL-18, and consequently suppressing pyroptosis. Autophagy modulation can also occur through inactivation of NOD2-RIP2 by the ULK-1 complex, while NLRP3 inflammasomes can be degraded by autolysosomes, preventing pyroptotic cell death. Autophagy modulation can also occur through inactivation of NOD2-RIP2 by the ULK-1 complex, while NLRP3 inflammasomes can be degraded by autolysosomes, preventing pyroptotic cell death. And ULK-1 and ATG9 have been shown to suppress STING signal and inhibit inflammation and pyroptosis. Additionally, autophagy can degrade HIV by inhibiting viral replication and spread. In immunological non-responders (INR), ULK1 and VPS34 complexes are inhibited by HIV viral proteins, and the reduction in ATG7 and BECLIN-1 induces inflammasome formation and pyroptotic death. Suppression of ATG5 increases the NLRP3 inflammasome. ATG16 deficiency further intensifies the release of IL-1β and IL-18—pro-inflammatory cytokines and intracellular contents that recruit healthy CD4+ T cells, triggering an intense inflammatory process. Moreover, autophagy dysfunction can reduce the number of CD4+ T lymphocytes in the thymus and periphery, impair early functional capacity of CD4+ T cells in cytokine production, compromise the effectiveness of effector CD8+ T cells, and directly impact immune recovery in people living with HIV
Paper: The Role of Autophagy in HIV Infection and Immunological Recovery of ART-Treated PLWH. Mayara Sabino Leite de Oliveira Duarte, et al. Viruses. 2025 Jul;17(7). PMC12300990, F5
Pathway figure: Autophagy may be related to the immune response in individuals living with HIV through its interaction with essential proteins in the pyroptotic pathway
